Pathway figure: The constitutive pathway of lipid A biosynthesis in E
Paper: Discovery of new biosynthetic pathways: the lipid A story. Christian R. H. Raetz, et al. J Lipid Res. 2009 Apr;50(Suppl):S103-S108. PMC2674688, F2

Caption: The constitutive pathway of lipid A biosynthesis in E. coli.
